Kinetic measurements of one enzymatic reaction
Pyrococcus abyssi: enzyme (EC 2.7.7.n16).
  forward direction; rate law Michaelis-Menten; recombinant; pH 8, 60 °C; concentration(Deoxynucleoside triphosphate) 1e-06 to 0.0005 M, concentration(Single-stranded DNA) 7.5e-09 M, Vmax 1.867e-14 mol/s, Km(Deoxynucleoside triphosphate) 0.0605 M, concentration(Mg2+) 0.005 M, concentration(unknown compound) 1.5e-07 to 5e-07 M
  forward direction; rate law Biphasic; recombinant; pH 8, 60 °C; Vmax 9.833e-14 mol/s, Vmax 1.167e-14 mol/s, concentration(Deoxynucleoside triphosphate) 1e-06 to 0.0005 M, Km(Deoxynucleoside triphosphate) 0.005 M, concentration(Mn2+) 0.005 M, concentration(Mg2+) 0.01 M, Km(Deoxynucleoside triphosphate) 0.198 M, concentration(Single-stranded DNA) 7.5e-09 M

Reaction: Deoxynucleoside triphosphate + Single-stranded DNA <-> ssDNA/pppdN(pdN) hybrid + Diphosphate (SABIO-RK)